phosphoketolase
EC 4.1.2.9
Class: Lyases > Carbon-carbon lyases > Aldehyde-lyases
Systematic name: D-xylulose-5-phosphate D-glyceraldehyde-3-phosphate-lyase (adding phosphate; acetyl-phosphate-forming)
Also called: D-xylulose-5-phosphate D-glyceraldehyde-3-phosphate-lyase (phosphate-acetylating)

## Reaction
  D-xylulose 5-phosphate + phosphate = acetyl phosphate + D-glyceraldehyde 3-phosphate + H2O

## Reactions in KEGG
  D-Xylulose 5-phosphate + Orthophosphate <=> Acetyl phosphate + D-Glyceraldehyde 3-phosphate + H2O (R01621)

## Substrates
  D-xylulose 5-phosphate; phosphate

## Products
  acetyl phosphate; D-glyceraldehyde 3-phosphate; H2O

## Pathways
  Pentose phosphate pathway (map00030)

## Comment
  A thiamine-diphosphate protein.

## Orthologs
  xylulose-5-phosphate/fructose-6-phosphate phosphoketolase (xfp, xpk, K01621)

## History
  EC 4.1.2.9 created 1961

## References
  HEATH EC et al. Pentose fermentation by Lactobacillus plantarum. I. The cleavage of xylulose 5-phosphate by phosphoketolase. J Biol Chem 231:1009-29 (1958) PMID:13539033
  SCHRAMM M et al. Phosphorolytic cleavage of fructose-6-phosphate by fructose-6-phosphate phosphoketolase from Acetobacter xylinum. J Biol Chem 233:1283-8 (1958) PMID:13610828
